hexadeca-4,7,10,13-tetraene-1-oyl-CoA (cpd24239) in ModelSEED biochemistry

formula C37H54N7O17P3S, charge -4, mass 997.0; SMILES CC/C=C\C/C=C\C/C=C\C/C=C\CCC(=O)SCCNC(=O)CCNC(=O)[C@H](O)C(C)(C)COP(=O)([O-])OP(=O)([O-])OC[C@H]1O[C@@H](n2cnc3c(N)ncnc32)[C@H](O)[C@@H]1OP(=O)([O-])[O-]; InChIKey JTUHLFLWSYGZLP-WADDQEABSA-J

Synonyms: (4Z,7Z,10Z,13Z)-hexadeca-4,7,10,13-tetraene-1-oyl-CoA

MetaCyc CPD-14239

Consumed in:
- 2 hexadeca-4,7,10,13-tetraene-1-oyl-CoA <=> CoA + hentriaconta-3,6,9,12,19,22,25,28-octaene-16-one-15-oyl-CoA (rxn23503, EC 2.3.1.-)
- H2O + 2 hexadeca-4,7,10,13-tetraene-1-oyl-CoA <=> 2 CoA + H+ + hentriaconta-3,6,9,12,19,22,25,28-octaene-16-one-15-oate (rxn47739)